MNXR169427: reaction in the MetaNetX namespace

Reaction: adenosine 3',5'-bisphosphate + tetradecanoyl-4'-phosphopantetheine + 2 H(+) = tetradecanoyl-CoA + H2O
Mass and charge balanced.
Compounds:
- adenosine 3',5'-bisphosphate (MNXM1103458; chebi:58343), C10H11N5O10P2, charge -4, SMILES NC1=NC=NC2=C1N=CN2[C@@H]1O[C@H](COP(=O)([O-])[O-])[C@@H](OP(=O)([O-])[O-])[C@H]1O
- tetradecanoyl-4'-phosphopantetheine (MNXM163586; chebi:132017), C25H47N2O8PS, charge -2, SMILES CCCCCCCCCCCCCC(=O)SCCNC(=O)CCNC(=O)[C@H](O)C(C)(C)COP(=O)([O-])[O-]
- H(+) (MNXM1; mnx:PROTON), H, charge 1, SMILES [H+]
- tetradecanoyl-CoA (MNXM1104283; chebi:57385), C35H58N7O17P3S, charge -4, SMILES CCCCCCCCCCCCCC(=O)SCCNC(=O)CCNC(=O)[C@H](O)C(C)(C)COP(=O)([O-])OP(=O)([O-])OC[C@H]1O[C@@H](N2C=NC3=C2N=CN=C3N)[C@H](O)[C@@H]1OP(=O)([O-])[O-]
- H2O (WATER; mnx:WATER), H2O, charge 0, SMILES [H]O[H]

The same reaction in each source database:
- Rhea 50028: tetradecanoyl-CoA + H2O = tetradecanoyl-4'-phosphopantetheine + adenosine 3',5'-bisphosphate + 2 H(+)
